Reaction: H+ + NADPH + 1,4-Dibromo-2,3-butanedione <-> NADP+ + 1,4-Dibromo-3-hydroxy-2-butanone (SABIO-RK)

Caenorhabditis elegans: L-xylulose reductase (EC 1.1.1.10), dhs-21 (Q21929). Source: DHS-21, a dicarbonyl/L-xylulose reductase (DCXR) ortholog, regulates longevity and reproduction in Caenorhabditis elegans (PMID 21477590).
  NADPH + 1,4-Dibromo-2,3-butanedione + H+ => 1,4-Dibromo-3-hydroxy-2-butanone + NADP+; recombinant; pH 7; concentration(NADPH) 0.0001 M, Km(1,4-Dibromo-2,3-butanedione) 0.00854 M, concentration(1,4-Dibromo-2,3-butanedione) 2e-05 to 0.008 M, kcat/Km(1,4-Dibromo-2,3-butanedione) 1.001e+04 M^-1 s^-1, kcat 85.82 s^-1
Cavia porcellus: L-xylulose reductase (EC 1.1.1.10), DCXR (Q920N9). Source: Molecular characterization of mammalian dicarbonyl/L-xylulose reductase and its localization in kidney (PMID 11882650).
  1,4-Dibromo-2,3-butanedione + NADPH + H+ => NADP+ + 1,4-Dibromo-3-hydroxy-2-butanone; tissue liver; recombinant; pH 7, 25 °C; Km(1,4-Dibromo-2,3-butanedione) 4e-06 M, kcat 13 s^-1, kcat/Km(1,4-Dibromo-2,3-butanedione) 3.25e+06 M^-1 s^-1
  H+ + 1,4-Dibromo-2,3-butanedione + NADPH => NADP+ + 1,4-Dibromo-3-hydroxy-2-butanone; tissue liver; recombinant; pH 7, 25 °C; Km(1,4-Dibromo-2,3-butanedione) 9.2e-06 M
Homo sapiens: L-xylulose reductase (EC 1.1.1.10), DCXR (Q7Z4W1). Source: Molecular characterization of mammalian dicarbonyl/L-xylulose reductase and its localization in kidney (PMID 11882650).
  H+ + NADPH + 1,4-Dibromo-2,3-butanedione => 1,4-Dibromo-3-hydroxy-2-butanone + NADP+; tissue kidney; recombinant; pH 7, 25 °C; Km(1,4-Dibromo-2,3-butanedione) 6e-06 M, kcat/Km(1,4-Dibromo-2,3-butanedione) 8e+04 M^-1 s^-1, kcat 0.48 s^-1
Mesocricetus auratus: L-xylulose reductase (EC 1.1.1.10), DCXR (Q91XV4). Source: Molecular characterization of mammalian dicarbonyl/L-xylulose reductase and its localization in kidney (PMID 11882650).
  1,4-Dibromo-2,3-butanedione + NADPH + H+ => 1,4-Dibromo-3-hydroxy-2-butanone + NADP+; tissue liver; recombinant; pH 7, 25 °C; kcat/Km(1,4-Dibromo-2,3-butanedione) 2.14e+06 M^-1 s^-1, Km(1,4-Dibromo-2,3-butanedione) 7e-06 M, kcat 15 s^-1
  H+ + NADPH + 1,4-Dibromo-2,3-butanedione => 1,4-Dibromo-3-hydroxy-2-butanone + NADP+; tissue liver; recombinant; pH 7, 25 °C; Km(1,4-Dibromo-2,3-butanedione) 5.6e-06 M
Mus musculus: L-xylulose reductase (EC 1.1.1.10), Dcxr (Q91X52). Source: Molecular characterization of mammalian dicarbonyl/L-xylulose reductase and its localization in kidney (PMID 11882650).
  1,4-Dibromo-2,3-butanedione + H+ + NADPH => NADP+ + 1,4-Dibromo-3-hydroxy-2-butanone; tissue kidney; recombinant; pH 7, 25 °C; kcat/Km(1,4-Dibromo-2,3-butanedione) 2.33e+06 M^-1 s^-1, Km(1,4-Dibromo-2,3-butanedione) 1.8e-05 M, kcat 42 s^-1
Rattus norvegicus: L-xylulose reductase (EC 1.1.1.10), Dcxr (Q920P0). Source: Molecular characterization of mammalian dicarbonyl/L-xylulose reductase and its localization in kidney (PMID 11882650).
  H+ + 1,4-Dibromo-2,3-butanedione + NADPH => NADP+ + 1,4-Dibromo-3-hydroxy-2-butanone; tissue kidney; recombinant; pH 7, 25 °C; kcat 22 s^-1, Km(1,4-Dibromo-2,3-butanedione) 5e-06 M, kcat/Km(1,4-Dibromo-2,3-butanedione) 4.4e+06 M^-1 s^-1
Rattus norvegicus: L-xylulose reductase (EC 1.1.1.10), Dcxr (Q920P0). Source: Identification of amino acid residues involved in substrate recognition of L-xylulose reductase by site-directed mutagenesis (PMID 12604240).
  1,4-Dibromo-2,3-butanedione + NADPH => NADP+ + 1,4-Dibromo-3-hydroxy-2-butanone; recombinant; pH 7, 25 °C; kcat 25 s^-1, Km(1,4-Dibromo-2,3-butanedione) 5e-06 M
  NADPH + 1,4-Dibromo-2,3-butanedione => NADP+ + 1,4-Dibromo-3-hydroxy-2-butanone; recombinant; pH 7, 25 °C; Km(NADPH) 7e-06 M, kcat 25 s^-1
  NADPH + 1,4-Dibromo-2,3-butanedione => 1,4-Dibromo-3-hydroxy-2-butanone + NADP+; Km(1,4-Dibromo-2,3-butanedione) 0.00025 M, kcat 0.925 s^-1
  1,4-Dibromo-2,3-butanedione + NADPH => NADP+ + 1,4-Dibromo-3-hydroxy-2-butanone; Km(NADPH) 3.22e-05 M, kcat 0.925 s^-1
  1,4-Dibromo-2,3-butanedione + NADPH => NADP+ + 1,4-Dibromo-3-hydroxy-2-butanone; Km(1,4-Dibromo-2,3-butanedione) 0.000695 M, kcat 1.475 s^-1
  NADPH + 1,4-Dibromo-2,3-butanedione => NADP+ + 1,4-Dibromo-3-hydroxy-2-butanone; kcat 1.475 s^-1, Km(NADPH) 1.4e-05 M
  NADPH + 1,4-Dibromo-2,3-butanedione => 1,4-Dibromo-3-hydroxy-2-butanone + NADP+; kcat 0.725 s^-1, Km(1,4-Dibromo-2,3-butanedione) 0.0005 M
  1,4-Dibromo-2,3-butanedione + NADPH => NADP+ + 1,4-Dibromo-3-hydroxy-2-butanone; kcat 0.725 s^-1, Km(NADPH) 0.000371 M